Target: MPPE1
Organism: Homo sapiens
Identifier: Q53F39
Protein name: Metallophosphoesterase 1

Regulation collected from pathway and interaction resources:
AR (Androgen receptor) regulates transcription of MPPE1 [HTRIdb; PMID 20610535]

Intercellular roles and location: intracellular, transmembrane